Methimazole
Sus scrofa, Comparative Toxicogenomics Database, MeSH D008713

Methimazole results in decreased activity of protein:
- TPO (PMID 23959146)

Interactions in context:
- FMO1 protein results in increased metabolism of Methimazole (PMID 6439199)
